# 3-Hydroxy-2-(4-morpholinylmethyl)estra-1,3,5(10)-trien-17-one
KEGG compound C14926
Also called: 2-Morpholinomethylestrone

Properties
Formula: C23H31NO3
Exact mass: 369.2304
Mol weight: 369.4971

Cross-references
PubChem: 17395924
ChEBI: 79451
NIKKAJI: J861.483K
